Text mining of the figure suggests these Homo sapiens genes: APC, NRCAM, OCLN, CD58, CD2, CDH2, CD28, CD80, CD86, CNTN2, ITGAL, ESAM, ICOS, TH, CD40, CD226, PVR, CD4, CD99, NOL3, HP, ITGA9, MPZ, ITGA4, ITGAV, SELL, ITGA6, CD34, SELP, ALCAM, CD6, SELE, NFASC, PDCD1, PTPRM, ITGB2, TOB2, CDH4, CD22, PTPRC, CD38, SPN

Caption: The KEGG cell adhesion molecules pathway comprising DEGs identified by RNA-Seq in the ovaries of CPA-treated rats. Red and green blocks represent up- and down-regulated DEGs, respectively. Question marks (?) indicate uncertain or not fully characterized interactions between molecules
Paper: Molecular Actions of Cyclophosphamide (CPA) in the Ovaries of Rats with Mammary Neoplasia. Anna Nynca, et al. Cancer Manag Res. 2026;18(NA). PMC12988436, F7
Pathway figure: KEGG cell adhesion molecules pathway comprising DEGs identified by RNA-Seq in the ovaries of CPA-treated rats
